chlorosalicylate degradation

Source: MetaCyc pathway diagram

Identifier: PWY-6107

Processes:
1. H+ + 3-chloro-cis,cis-muconate => (2R)-2-chloro-2,5-dihydro-5-oxofuran-2-acetate
   catalysed by: ClcB; SalC; chloromuconate cycloisomerase II; TcbD; chloromuconate cycloisomerase
2. (2R)-2-chloro-2,5-dihydro-5-oxofuran-2-acetate + H2O => 2-maleylacetate + 2 H+ + chloride
   catalysed by: CcaC (needs or is activated by Zn2+) (inhibited by EDTA)
3. NADH + 2 H+ + 5-chlorosalicylate + O2 => NAD+ + 4-chlorocatechol + CO2 + H2O
   catalysed by: SalA
4. 4-chlorosalicylate + O2 + 2 H+ + NADH => CO2 + H2O + 4-chlorocatechol + NAD+
   catalysed by: SalA
5. 4-chlorocatechol + O2 => 3-chloro-cis,cis-muconate + 2 H+
   catalysed by: TcbC; TfdC; SalD; ClcA
6. NAD(P)H + 2-maleylacetate + H+ => NAD(P)+ + 3-oxoadipate
   catalysed by: LinF; maleylacetate reductase; TcbF; MacA; ClcE; PcpE; PnpE; maleylacetate reductase 1; TftE; TcpD
7. (2R)-2-chloro-2,5-dihydro-5-oxofuran-2-acetate => protoanemonin + chloride + CO2
   catalysed by: SalC
